Caption: The main groups of the C19DMap Community are biocurators, domain experts, and analysts and modellers; communicating to refine, interpret, and apply C19DMap diagrams. These diagrams are created and maintained by biocurators, following pathway database workflows or stand‐alone diagram editors, and reviewed by domain experts. The content is shared via pathway databases or a GitLab repository; all can be enriched by integrated resources of text mining and interaction databases. The C19DMap diagrams are available in several layout‐aware systems biology formats and integrated with external repositories, allowing a range of computational analyses, including network analysis and Boolean, kinetic or multiscale simulations.
Paper: COVID19 Disease Map, a computational knowledge repository of virus–host interaction mechanisms. Marek Ostaszewski, et al. Mol Syst Biol. 2021 Oct;17(10):e10387. PMC8524328, F1
Pathway figure: Ecosystem of the COVID‐19 Disease Map Community
